Organism: Homo sapiens
Type: enzyme
EC: 1.14.11.2
Location: Endoplasmic reticulum lumen
General function: Involved in oxidoreductase activity
Specific function: Catalyzes the post-translational formation of 4-hydroxyproline in -Xaa-Pro-Gly- sequences in collagens and other proteins.
Domains: 2OG-FeII_Oxy (PF03171), P4Ha_N (PF08336)

## Reactions
L-proline-[procollagen] + Oxoglutaric acid + Oxygen = trans-4-hydroxy-L-proline-[procollagen] + Succinic acid + CO(2) (experimental data)
reaction R01252 (experimental data)

## Pathways
Arginine and proline metabolism (map00330)

## Associated metabolites
Ascorbic acid (PMID 17139284, 17016423); 4-Hydroxyproline; L-Proline (PMID 17139284, 17016423); Oxoglutaric acid; Succinic acid (PMID 17139284, 17016423); Fe2+; Oxygen; Carbon dioxide; Hydralazine (PMID 11752352, 15192023, 2994564, 856725)

## Gene Ontology
Biological process: collagen fibril organization; peptidyl-proline hydroxylation to 4-hydroxy-L-proline
Cellular component: endoplasmic reticulum lumen; endoplasmic reticulum; mitochondrion
Component: membrane-bounded organelle; endoplasmic reticulum; intracellular membrane-bounded organelle; organelle
Function: cation binding; l-ascorbic acid binding; procollagen-proline 4-dioxygenase activity; procollagen-proline dioxygenase activity; oxidoreductase activity; vitamin binding; transition metal ion binding; catalytic activity; iron ion binding; oxidoreductase activity, acting on paired donors, with incorporation or reduction of molecular oxygen; binding; metal ion binding; ion binding; peptidyl-proline dioxygenase activity; oxidoreductase activity, acting on single donors with incorporation of molecular oxygen; oxidoreductase activity, acting on single donors with incorporation of molecular oxygen, incorporation of two atoms of oxygen; oxidoreductase activity, acting on paired donors, with incorporation or reduction of molecular oxygen, 2-oxoglutarate as one donor, and incorporation of one atom each of oxygen into both donors
Molecular function: procollagen-proline 4-dioxygenase activity; L-ascorbic acid binding; oxidoreductase activity, acting on single donors with incorporation of molecular oxygen, incorporation of two atoms of oxygen; iron ion binding
Process: oxidation reduction; metabolic process

## References
PMID 19159218, PMID 15489334, PMID 15164054, PMID 2543975, PMID 7961714, PMID 15456751

Protein: Prolyl 4-hydroxylase subunit alpha-1 (gene P4HA1, UniProt P13674, HMDBP00304, locus 10q21.3-q23.1); also called 4-PH alpha-1, Procollagen-proline,2-oxoglutarate-4-dioxygenase subunit alpha-1